Curated chemical-gene interactions, Comparative Toxicogenomics Database
Organism: organism not stated

Effects on cell and tissue processes:
- [Pimelic Acids analog results in increased phosphatidylethanolamine metabolic process] results in increased abundance of [the compound binds to Pimelic Acids analog] (PMID 27618287)

Compound: 1,2-dipalmitoyl-3-phosphatidylethanolamine (MeSH C007510)
